MNXR186395: reaction in the MetaNetX namespace

Reaction: a 3-oxoacyl-[acyl-carrier protein] + dihydroxyacetone phosphate = ACP + a 2-oxo-3-(phosphooxy)propyl 3-oxoalkanoate
Not balanced or not checked.
Compounds:
- a 3-oxoacyl-[acyl-carrier protein] (MNXM7099; metacycM:B-KETOACYL-ACP), C18H28N3O10PS*3, charge -1, SMILES [*]CC(=O)CC(=O)SCCNC(=O)CCNC(=O)[C@H](O)C(C)(C)COP(=O)([O-])OC[C@H](N[*])C([*])=O
- dihydroxyacetone phosphate (MNXM77; chebi:57642), C3H5O6P, charge -2, SMILES O=C(CO)COP(=O)([O-])[O-]
- ACP (MNXM740696; seedM:cpd11493)
- a 2-oxo-3-(phosphooxy)propyl 3-oxoalkanoate (MNXM743809; metacycM:CPD-19941), C7H8O8P*, charge -2, SMILES [*]CC(=O)CC(=O)OCC(=O)COP(=O)([O-])[O-]

The same reaction in each source database:
- ModelSEED rxn45609: Glycerone-phosphate + 3-Oxoacyl-[acyl-carrier protein] = ACP + CPD-19941
